Olfr1233 (MGI:MGI:3031067)
GO-CAM causal activity model. Organism: Mus musculus.

Annotated activities:
- Or4c125 acts causally upstream of or within sensory perception of smell [PMID 14611657]
- Or4c125 acts causally upstream of or within G protein-coupled receptor signaling pathway [PMID 14611657]
- Or4c125 has olfactory receptor activity [PMID 14611657]
Other statements:
- Or4c125 (located in membrane) [PMID 14611657]